miR-302/367 targets modulate TGFB and BMP signaling
Genome-wide identification of microRNA targets in human ES cells reveals a role for miR-302 in modulating BMP response. Inna Lipchina, et al. Genes Dev. 2011 Oct 15;25(20):2173-2186. PMC3205587, F5

miR-302/367 targets modulate TGF-β and BMP signaling. In hESCs, neural induction is initiated by inhibition of TGF-β and BMP signaling. The rapid decline in mir-302 levels upon neural induction suggests that miR-302/367 promotes self-renewal and pluripotency and represses neural differentiation, possibly by suppressing inhibitors of TGF-β and BMP pathways. In this study, we identified three novel miR-302/367 targets that inhibit BMP signaling. Thus, by promoting TGF-β and BMP signaling at the ESC stage through down-regulation of pathway inhibitors, miR-302/367 promotes the pluripotency stage and attenuates neural differentiation.

Possible Homo sapiens genes, matched automatically to the figure's text: FEZF2, BMP8A, TOB2, DAZAP2, BMP2, BMP10, GDF2, BMP1, BMP4, GDF6, GDF7, BMP6, GDF5, BMP15, GDF1, GDF3, BMP3, BMP5, BMP7, BMP8B
